Organism: Homo sapiens

Regulation collected from pathway and interaction resources:
Binding partners, no direction known: FHL3 [HuRI, IntAct; PMID 25416956, 32296183]

Intercellular roles and location: intracellular, receptor, transmembrane

Target: SLC25A46
Identifier: Q96AG3
Protein name: Mitochondrial outer membrane protein SLC25A46